Pkp3, plakophilin 3 (Rattus norvegicus)

Lipid-related gene in the LIPID MAPS Proteome Database (LMP013103). Gene ID 293619. UniProt D3ZJ50.

Alternate names: plakophilin-3;
Map Location: 1q41
GO process: desmosome assembly (IEA); establishment of protein localization to plasma membrane (IEA); single organismal cell-cell adhesion (IEA)
GO component: desmosome (IEA); nucleus (IEA); plasma membrane (IEA)
Domains: Armadillo; Armadillo-like helical; Armadillo-type fold; Plakophilin-3; Plakophilin/d_Catenin